Enzyme: (3S,4R)-3,4-dihydroxycyclohexa-1,5-diene-1,4-dicarboxylate dehydrogenase
EC 1.3.1.53
Class: Oxidoreductases > Acting on the CH-CH group of donors > With NAD+ or NADP+ as acceptor
Systematic name: (3S,4R)-3,4-dihydroxycyclohexa-1,5-diene-1,4-dicarboxylate:NAD+ oxidoreductase
Also called: (1R,2S)-dihydroxy-3,5-cyclohexadiene-1,4-dicarboxylate dehydrogenase; terephthalate 1,2-cis-dihydrodiol dehydrogenase; cis-4,5-dihydroxycyclohexa-1(6),2-diene-1,4-dicarboxylate:NAD+ oxidoreductase (decarboxylating)

## Reaction
(3S,4R)-3,4-dihydroxycyclohexa-1,5-diene-1,4-dicarboxylate + NAD+ = 3,4-dihydroxybenzoate + CO2 + NADH

## Reactions in KEGG
(3S,4R)-3,4-Dihydroxycyclohexa-1,5-diene-1,4-dicarboxylate + NAD+ <=> 3,4-Dihydroxybenzoate + CO2 + NADH + H+ (R01633)

## Substrates
(3S,4R)-3,4-dihydroxycyclohexa-1,5-diene-1,4-dicarboxylate; NAD+

## Products
3,4-dihydroxybenzoate; CO2; NADH

## Pathways
Polycyclic aromatic hydrocarbon degradation (map00624)
Metabolic pathways (map01100)
Microbial metabolism in diverse environments (map01120)

## Comment
Requires FeII. Involved in the terephthalate degradation pathway in bacteria [2].

## Orthologs
1,2-dihydroxy-3,5-cyclohexadiene-1,4-dicarboxylate dehydrogenase (tphB, K18076)

## History
EC 1.3.1.53 created 1999 (EC 1.3.1.61 created 2000, incorporated 2007)

## References
Saller et al. Purification and some properties of (1R,2S)-dihydroxy-3,5-cyclohexadiene-1,4-dicarboxylate dehydrogenase from Comamonas testosteroni T-2. FEMS Microbiol Lett 130:97-102 (1996)
Wang YZ et al. Molecular analysis of isophthalate and terephthalate degradation by Comamonas testosteroni YZW-D. Environ Health Perspect 103 Suppl 5:9-12 (1995) PMID:8565920
